Curated chemical-gene interactions, Comparative Toxicogenomics Database
Organism: Mus musculus

Interactions in context:
- the compound inhibits the reaction [Raloxifene Hydrochloride inhibits the reaction [[1-Methyl-3-isobutylxanthine co-treated with Dexamethasone co-treated with INS1 protein] results in increased expression of CEBPA protein]] (PMID 31470850)
- the compound inhibits the reaction [Raloxifene Hydrochloride inhibits the reaction [[1-Methyl-3-isobutylxanthine co-treated with Dexamethasone co-treated with INS1 protein] results in decreased expression of CTNNB1 protein]] (PMID 31470850)
- the compound inhibits the reaction [Raloxifene Hydrochloride inhibits the reaction [[1-Methyl-3-isobutylxanthine co-treated with Dexamethasone co-treated with INS1 protein] results in increased expression of PPARG protein]] (PMID 31470850)

Compound: IWR-1 compound (MeSH C585534)
